PSMD12 (proteasome (prosome, macropain) 26S subunit, non-ATPase, 12)
Signalling relations curated in SPIKE. Organism: Homo sapiens.

- Member of: 26S proteosome (complex)
- Upstream: MYC activates (+) PSMD12 by transcription regulation. MYC putative target genes [Zeller 2006, PMID 17093053]
- Interacts with: CSH1 (Y2H) [PMID 17145710]; PAAF1 (Y2H) [PMID 17145710, 17353931]; TRAF6 (Y2H) [PMID 14743216, 17145710]; PSMD6 (Y2H) [PMID 17145710, 17353931]; IKBKE (Y2H) [PMID 17145710]; NME2 (Y2H) [PMID 17145710]; PSMD10 (Y2H) [PMID 17145710, 17353931]; FTSJ1 (Y2H) [PMID 17145710]; PSMD4 (IP) [PMID 16990800]; PSMD13 (IP) [PMID 17353931]